Organism: Saccharomyces cerevisiae S288C
Assembly: Heterohexamer

Components:
- magnesium(2+) (CHEBI:18420), 3 copies
- MMS4 (Crossover junction endonuclease MMS4, UniProt P38257), 3 copies
- MUS81 (Crossover junction endonuclease MUS81, UniProt Q04149), 3 copies

EC: 3.1.22
Evidence: physical interaction evidence used in manual assertion (ECO:0000353); intact:EBI-1567732
References: PMID 15590332

Complex: MUS81-MMS4 structure-specific endonuclease complex
Complex Portal accession: CPX-1670
Also called: MUS81-MMS4 endonuclease complex; Mms4-Mus81 endonuclease complex; Deoxyribonuclease complex MUS81-MMS4

Structure-specific endonuclease that plays an important role in rescuing stalled replication forks and resolving the mitotic recombination intermediates. Has a substrate preference for branched DNA structures with a 5-prime end at the branch nick with cleavage probably occurring approximately half a helical turn upstream of the free 5-prime end. Resolves the four-way Holliday junction (HJ) in which the two recombining DNAs are covalently-linked junctions in crossover formation during meiotic recombination, however, its ability to cut intact HJs was found to be very limited in comparison with other structures, suggesting that a HJ precursor (such as a nicked HJ) might be its preferred DNA substrate. In mitotic cells, the activity of MUS81-MMS4 is low during S-phase, but phosphorylation of the MMS4 leads to complex activation at the onset of mitosis by the collaborative actions of two cell cycle kinases: CDC28 (P00546) and CDC5 (P32562).

Properties: Appears to be a complex of three heterodimers with a molecular weight = 500 kDa.

Gene Ontology: endodeoxyribonuclease activity (GO:0004520); nuclear replication fork (GO:0043596); reciprocal meiotic recombinati (GO:0007131); crossover junction endodeoxyri (GO:0008821); Holliday junction resolvase complex (GO:0048476)